P53-related miRNAs controls the osteoblastic differentiation through interplay with Notch, Wnt/Beta-catenin, and Sonic/Hedgehog (HH) pathways
Implication of the p53-Related miR-34c, -125b, and -203 in the Osteoblastic Differentiation and the Malignant Transformation of Bone Sarcomas. Camille Jacques, et al. Cells. 2020 Apr;9(4):810. PMC7226610, F4

The p53-related miRNAs controls the osteoblastic differentiation through interplay with Notch, Wnt/β-catenin, and Sonic/Hedgehog (HH) pathways. AP-1: Activator protein-1; β-cat: β-catenin; DKK-1: Dickkopf Wnt signaling pathway inhibitor 1; FOXO: Forkhead transcription factor; HES-1: Hairy/enhancer f split; HEY-1: Hes-related protein; HH: Sonic/Hedgehog; IL: interleukin; Lef1: lymphoid enhancer-binding factor 1; MDM2: mouse double minute 2 homologue; RUNX2: runt-related transcription factor 2; Ptch: Patched receptor; Smo: Smoothened; VEGFA: Vascular endothelial growth factor A.

Possible Homo sapiens genes, matched automatically to the figure's text: MDM2, SOX2, VEGFA, SMO, NOTCH2, NOTCH1, FZD2, LEF1, GLI1, CAT, HEY1, RUNX2, JUND, CTNNB1
